AFG2A
Organism: Homo sapiens
Identifier: Q8NB90
Protein name: ATPase family gene 2 protein homolog A

Regulation collected from pathway and interaction resources:
AR (Androgen receptor) regulates transcription of AFG2A [HTRIdb; PMID 20610535]
E2F4 (Transcription factor E2F4) regulates transcription of AFG2A [HTRIdb; PMID 17531812]
FOXP3 (Forkhead box protein P3) regulates transcription of AFG2A [HTRIdb; PMID 20554955]
Small molecules without a cited paper, each acts on AFG2A: 36314 [CancerDrugsDB]
Binding partners, no direction known: AFG2B [HINT, IntAct; PMID 33961781, 38554706]

Intercellular roles and location: intracellular